iCstr1115FB23 (BioModels MODEL2304270002): genome-scale metabolic model of Corynebacterium striatum
Publication: PMID 37936955
Description: This model was further processed with the JSBML-based ModelPolisher application.

The model has 1754 reactions, 1199 metabolites and 760 genes. Metabolites by compartment: default 1199.

Subsystems (reactions, genes):
- Reactions with no subsystem: 1047, 419
- Metabolic pathways: 465, 396
- Exchange and demand reactions: 213, 0
- Biosynthesis of secondary metabolites: 197, 208
- Microbial metabolism in diverse environments: 111, 124
- Biosynthesis of amino acids: 93, 102
- Biosynthesis of cofactors: 82, 80
- Nucleotide metabolism: 66, 50
- Carbon metabolism: 59, 78
- Purine metabolism: 49, 49
- Pyrimidine metabolism: 40, 32
- 2-Oxocarboxylic acid metabolism: 27, 25
- Glycine, serine and threonine metabolism: 27, 32
- Fatty acid degradation: 26, 11
- Fatty acid metabolism: 26, 13
- Pyruvate metabolism: 24, 29
- Glyoxylate and dicarboxylate metabolism: 22, 27
- Cysteine and methionine metabolism: 22, 20
- Arginine and proline metabolism: 21, 8
- Carbon fixation pathways in prokaryotes: 20, 29
- Alanine, aspartate and glutamate metabolism: 19, 24
- Phenylalanine, tyrosine and tryptophan biosynthesis: 19, 21
- Fatty acid elongation: 19, 7
- Arginine biosynthesis: 18, 19
- Methane metabolism: 16, 28
- Porphyrin metabolism: 16, 16
- Valine, leucine and isoleucine biosynthesis: 15, 12
- Pantothenate and CoA biosynthesis: 15, 14
- Amino sugar and nucleotide sugar metabolism: 15, 16
- One carbon pool by folate: 15, 13
- Nicotinate and nicotinamide metabolism: 15, 15
- Propanoate metabolism: 14, 16
- Butanoate metabolism: 13, 21
- Glycolysis / Gluconeogenesis: 13, 17
- Valine, leucine and isoleucine degradation: 12, 15
- Terpenoid backbone biosynthesis: 12, 11
- Riboflavin metabolism: 12, 10
- Histidine metabolism: 12, 14
- Biosynthesis of nucleotide sugars: 11, 13
- Folate biosynthesis: 10, 13
- Glycerolipid metabolism: 10, 16
- Phenylalanine metabolism: 9, 7
- Carbon fixation in photosynthetic organisms: 9, 12
- Pentose phosphate pathway: 9, 9
- Fructose and mannose metabolism: 9, 7
- Lysine degradation: 8, 10
- Tryptophan metabolism: 8, 12
- Starch and sucrose metabolism: 8, 8
- Sulfur metabolism: 8, 10
- Lysine biosynthesis: 8, 11
- Tyrosine metabolism: 8, 10
- D-Amino acid metabolism: 7, 9
- Glutathione metabolism: 7, 11
- Citrate cycle (TCA cycle): 7, 10
- Degradation of aromatic compounds: 6, 2
- Peptidoglycan biosynthesis: 6, 8
- Vitamin B6 metabolism: 6, 3
- Ubiquinone and other terpenoid-quinone biosynthesis: 6, 6
- Carbapenem biosynthesis: 5, 4
- Galactose metabolism: 5, 5
- O-Antigen nucleotide sugar biosynthesis: 5, 6
- Benzoate degradation: 4, 5
- Thiamine metabolism: 4, 5
- Nitrogen metabolism: 4, 4
- Glucosinolate biosynthesis: 4, 1
- beta-Alanine metabolism: 3, 7
- Cyanoamino acid metabolism: 3, 2
- Fatty acid biosynthesis: 2, 3
- Taurine and hypotaurine metabolism: 2, 3
- C5-Branched dibasic acid metabolism: 2, 4
- Atrazine degradation: 2, 1
- Monobactam biosynthesis: 2, 3
- Biosynthesis of unsaturated fatty acids: 2, 2
- Glycerophospholipid metabolism: 2, 2
- Pentose and glucuronate interconversions: 2, 2
- Streptomycin biosynthesis: 2, 4
- Tropane, piperidine and pyridine alkaloid biosynthesis: 2, 3
- Biosynthesis of various plant secondary metabolites: 2, 3
- Inositol phosphate metabolism: 2, 4
- Novobiocin biosynthesis: 2, 3
- Aflatoxin biosynthesis: 1, 2
- Chloroalkane and chloroalkene degradation: 1, 2
- Styrene degradation: 1, 1
- Phenazine biosynthesis: 1, 3
- Aminobenzoate degradation: 1, 2
- Biosynthesis of type II polyketide products: 1, 2
- Aminoacyl-tRNA biosynthesis: 1, 2
- Caprolactam degradation: 1, 0
- Neomycin, kanamycin and gentamicin biosynthesis: 1, 2
- Dioxin degradation: 1, 0
- Xylene degradation: 1, 0
- Biosynthesis of siderophore group nonribosomal peptides: 1, 1
- Indole alkaloid biosynthesis: 1, 0
- Biosynthesis of various antibiotics: 1, 1
- Benzoxazinoid biosynthesis: 1, 2
- Isoquinoline alkaloid biosynthesis: 1, 2

Biomass reaction Growth: 0.000223 10-Formyltetrahydrofolate + 0.513689 L-Alanine + 0.000223 S-Adenosyl-L-methionine + 0.295792 L-Arginine + 0.241055 L-Asparagine + 0.241055 L-Aspartate + 54.1248 ATP + 0.005205 Calcium + 0.005205 Chloride + 0.000576 Coenzyme A + 0.0001 Co2+ + 0.133508 CTP + 0.000709 Copper + 0.09158 L-Cysteine + 0.026166 DATP + 0.027017 DCTP + 0.027017 DGTP + 0.026166 DTTP + 0.000223 Flavin adenine dinucleotide oxidized + 0.006715 Fe2+ + 0.007808 Iron (Fe3+) + 0.26316 L-Glutamine + 0.26316 L-Glutamate + 0.612638 Glycine + 0.215096 GTP + 48.6015 H2O + 0.094738 L-Histidine + 0.290529 L-Isoleucine + 0.195193 Potassium + 0.450531 L-Leucine + 0.343161 L-Lysine + 0.153686 L-Methionine + 0.008675 Magnesium + 0.000223 5,10-Methylenetetrahydrofolate + 0.000691 Manganese + 0.0001 Menaquinol 8 + 0.001831 Nicotinamide adenine dinucleotide + 0.000447 Nicotinamide adenine dinucleotide phosphate + 0.185265 L-Phenylalanine + 0.221055 L-Proline + 0.000223 Pyridoxal 5'-phosphate + 0.000223 Riboflavin + 0.215792 L-Serine + 0.004338 Sulfate + 0.000223 5,6,7,8-Tetrahydrofolate + 0.000223 Thiamine diphosphate + 0.253687 L-Threonine + 0.056843 L-Tryptophan + 0.137896 L-Tyrosine + 0.1 Undecaprenyl-diphospho-N-acetylmuramoyl-(N-acetylglucosamine)-L-ala-D-glu-meso-2,6-diaminopimeloyl-D-ala-D-ala + 0.144104 UTP + 0.423162 L-Valine + 0.000341 Zinc => 53.95 ADP + 53.95 H+ + 53.9457 Phosphate + 0.773903 Diphosphate